Curated chemical-gene interactions, Comparative Toxicogenomics Database
Organism: Rattus norvegicus

Interactions in context:
- the compound inhibits the reaction [[Diethylnitrosamine co-treated with 2-Acetylaminofluorene] results in decreased activity of ALPL protein] (PMID 15554553)
- the compound inhibits the reaction [[Diethylnitrosamine co-treated with 2-Acetylaminofluorene] results in decreased activity of G6PC1 protein] (PMID 15554553)
- the compound inhibits the reaction [[Diethylnitrosamine co-treated with 2-Acetylaminofluorene] results in increased activity of GGT1 protein] (PMID 15554553)
- the compound inhibits the reaction [[Diethylnitrosamine co-treated with 2-Acetylaminofluorene] results in increased activity of GSTP1 protein] (PMID 15554553)

Compound: Sulfides (MeSH D013440)
